L-asparagine biosynthesis I

Organisms with evidence: Arabidopsis thaliana
Source: PlantCyc 17.0

Reactions in order:
1. ATP + L-aspartate + L-glutamine + H2O => AMP + pyrophosphate + L-asparagine + L-glutamate + H+ (EC 6.3.5.4; ASNSYNB-RXN)
   enzyme: asparagine synthase (glutamine-hydrolyzing) [Arabidopsis thaliana], encoded by ASN1 (AT3G47340), ASN3 (AT5G10240), ASN2 (AT5G65010); evidence: PMID 9881155. Note: There are three genes in Arabidopsis encoding asparagine synthetase (AS). ASN1 and ASN2 are the predominantly expressed genes, and they are mainly detected in the shoots. The two genes are regulated by light, carbon and nitrogen status of the cell, but in an opposite fashion. ASN1 is repressed by light and sucrose, whereas ASN2 is induced under the same conditions. For ASN1, the addition of nitrogen-transporting amino acids can partially relieve the sucrose repression of its expression. In contrast, the sucrose induction of ASN2 is partially repressed by the addition of these amino acids. ASN1 is indicated to be involved in asparagine synthesis in the dark, for nitrogen storage and transport. ASN2 is predicted to be involved in asparagine synthesis in the light, for protein biosynthesis, or for ammonia detoxification under ammonia rich conditions. The activities of ASN1, ASN2 and ASN3 were demonstrated by functional complementation of a yeast asparagine auxotrophic mutant. None of them has been characterized for kinetic properties.
   enzyme: asparagine synthetase [Solanum lycopersicum], encoded by AS1; evidence: PMID 15215512. Note: Th expresion pattern of asparagine synthetase in tomato leaves infected with bacterial pathogen Pseudomonas syringae was studied and observed that AS1 accumulated with advancing infection. Immunohistochemical staining revealed the AS1 transcripts to be located in phloem cells of the main leaf veins and in the leaf blades.

Genes (4): ASN1, AS1, ASN3, ASN2

Identifier: ASPARAGINE-BIOSYNTHESIS
Pathway class: L-asparagine Biosynthesis
References: PMID 12068109, 16623902, 9881155

Summary:
In addition to be a building block for protein synthesis, asparagine, along with glutamate, glutamine, and aspartate are used to transport nitrogen through out the plant, and they represent 70% total free amino acids in Arabidopsis. Nitrogen is first assimilated from the soil into glutamine and glutamate via glutamine synthetase and glutamate synthase, and later into aspartate and asparagine via aspartate aminotransferase and asparagine synthetase. There are six genes in Arabidopsis that encode aspartate aminotransferase, two for the cytosolic isoform (ASP2 and ASP4), two (ASP5 and AtAAT) for the chloroplast, one (ASP1) for mitochondrial, and one (ASP3) for peroxisomal. ASP2 encodes the major cytosolic isoform. It is responsible for synthesizing the bulk of aspartate in the light, which supplies the precursor for asparagine synthesis in the dark[PMID 12068109]. The chloroplast, mitochondrial and peroxisomal isoforms, along with malate dehydrogenase, are predicted to be involved in shuttling reducing powers (NADH) between subcellular compartments via the malate-aspartate shuttle[PMID 16623902]. There are three genes in Arabidopsis encoding asparagine synthetase. ASN1 and ASN2 are the predominantly expressed genes, and they are mainly detected in the shoots. ASN1 is indicated to be involved in asparagine synthesis in the dark, for nitrogen storage and transport. ASN2 is predicted to be involved in asparagine synthesis in the light, for protein biosynthesis, or for ammonia detoxification under ammonia rich conditions[PMID 9881155].
